Source: MiMeDB, the Microbial Metabolites Database

## Reactions (main precursor => main product)
CL(10:0/12:0/22:1(11Z)/24:0) => 2-MLCL(10:0/0:0/22:1(11Z)/24:0); enzyme: Cardiolipin-specific deacylase 1, mitochondrial; found in 2 microbes, among them Saccharomyces cerevisiae, Schizosaccharomyces pombe; source RHEA
CL(10:0/12:0/22:1(11Z)/24:1(11Z)) => 2-MLCL(10:0/0:0/22:1(11Z)/24:1(11Z)); enzyme: Cardiolipin-specific deacylase 1, mitochondrial; found in 2 microbes, among them Saccharomyces cerevisiae, Schizosaccharomyces pombe; source RHEA
CL(10:0/12:0/22:1(11Z)/24:1(9Z)) => 2-MLCL(10:0/0:0/22:1(11Z)/24:1(9Z)); enzyme: Cardiolipin-specific deacylase 1, mitochondrial; found in 2 microbes, among them Saccharomyces cerevisiae, Schizosaccharomyces pombe; source RHEA
CL(10:0/12:0/22:1(11Z)/26:0) => 2-MLCL(10:0/0:0/22:1(11Z)/26:0); enzyme: Cardiolipin-specific deacylase 1, mitochondrial; found in 2 microbes, among them Saccharomyces cerevisiae, Schizosaccharomyces pombe; source RHEA
CL(10:0/12:0/22:1(11Z)/26:1(11Z)) => 2-MLCL(10:0/0:0/22:1(11Z)/26:1(11Z)); enzyme: Cardiolipin-specific deacylase 1, mitochondrial; found in 2 microbes, among them Saccharomyces cerevisiae, Schizosaccharomyces pombe; source RHEA
CL(10:0/12:0/22:1(11Z)/28:0) => 2-MLCL(10:0/0:0/22:1(11Z)/28:0); enzyme: Cardiolipin-specific deacylase 1, mitochondrial; found in 2 microbes, among them Saccharomyces cerevisiae, Schizosaccharomyces pombe; source RHEA
CL(10:0/12:0/22:1(11Z)/28:1(11Z)) => 2-MLCL(10:0/0:0/22:1(11Z)/28:1(11Z)); enzyme: Cardiolipin-specific deacylase 1, mitochondrial; found in 2 microbes, among them Saccharomyces cerevisiae, Schizosaccharomyces pombe; source RHEA
CL(10:0/12:0/22:1(9Z)/22:1(11Z)) => 2-MLCL(22:1(9Z)/22:1(11Z)/10:0/0:0); enzyme: Cardiolipin-specific deacylase 1, mitochondrial; found in 2 microbes, among them Saccharomyces cerevisiae, Schizosaccharomyces pombe; source RHEA
CL(10:0/12:0/22:1(9Z)/22:1(9Z)) => 2-MLCL(22:1(9Z)/22:1(9Z)/10:0/0:0); enzyme: Cardiolipin-specific deacylase 1, mitochondrial; found in 2 microbes, among them Saccharomyces cerevisiae, Schizosaccharomyces pombe; source RHEA
CL(10:0/12:0/22:1(9Z)/24:0) => 2-MLCL(10:0/0:0/22:1(9Z)/24:0); enzyme: Cardiolipin-specific deacylase 1, mitochondrial; found in 2 microbes, among them Saccharomyces cerevisiae, Schizosaccharomyces pombe; source RHEA
CL(10:0/12:0/22:1(9Z)/24:1(11Z)) => 2-MLCL(10:0/0:0/22:1(9Z)/24:1(11Z)); enzyme: Cardiolipin-specific deacylase 1, mitochondrial; found in 2 microbes, among them Saccharomyces cerevisiae, Schizosaccharomyces pombe; source RHEA
CL(10:0/12:0/22:1(9Z)/24:1(9Z)) => 2-MLCL(10:0/0:0/22:1(9Z)/24:1(9Z)); enzyme: Cardiolipin-specific deacylase 1, mitochondrial; found in 2 microbes, among them Saccharomyces cerevisiae, Schizosaccharomyces pombe; source RHEA
CL(10:0/12:0/22:1(9Z)/26:0) => 2-MLCL(10:0/0:0/22:1(9Z)/26:0); enzyme: Cardiolipin-specific deacylase 1, mitochondrial; found in 2 microbes, among them Saccharomyces cerevisiae, Schizosaccharomyces pombe; source RHEA
CL(10:0/12:0/22:1(9Z)/26:1(11Z)) => 2-MLCL(10:0/0:0/22:1(9Z)/26:1(11Z)); enzyme: Cardiolipin-specific deacylase 1, mitochondrial; found in 2 microbes; source RHEA
CL(10:0/12:0/22:1(9Z)/28:0) => 2-MLCL(10:0/0:0/22:1(9Z)/28:0); enzyme: Cardiolipin-specific deacylase 1, mitochondrial; found in 2 microbes, among them Saccharomyces cerevisiae, Schizosaccharomyces pombe; source RHEA
CL(10:0/12:0/22:1(9Z)/28:1(11Z)) => 2-MLCL(10:0/0:0/22:1(9Z)/28:1(11Z)); enzyme: Cardiolipin-specific deacylase 1, mitochondrial; found in 2 microbes, among them Saccharomyces cerevisiae, Schizosaccharomyces pombe; source RHEA
CL(10:0/12:0/23:1(11Z)/23:1(11Z)) => 2-MLCL(23:1(11Z)/23:1(11Z)/10:0/0:0); enzyme: Cardiolipin-specific deacylase 1, mitochondrial; found in 2 microbes, among them Saccharomyces cerevisiae, Schizosaccharomyces pombe; source RHEA
CL(10:0/12:0/23:1(11Z)/23:1(9Z)) => 2-MLCL(23:1(11Z)/23:1(9Z)/10:0/0:0); enzyme: Cardiolipin-specific deacylase 1, mitochondrial; found in 2 microbes, among them Saccharomyces cerevisiae, Schizosaccharomyces pombe; source RHEA
CL(10:0/12:0/23:1(11Z)/25:0) => 2-MLCL(10:0/0:0/23:1(11Z)/25:0); enzyme: Cardiolipin-specific deacylase 1, mitochondrial; found in 2 microbes, among them Saccharomyces cerevisiae, Schizosaccharomyces pombe; source RHEA
CL(10:0/12:0/23:1(11Z)/25:1(11Z)) => 2-MLCL(10:0/0:0/23:1(11Z)/25:1(11Z)); enzyme: Cardiolipin-specific deacylase 1, mitochondrial; found in 2 microbes, among them Saccharomyces cerevisiae, Schizosaccharomyces pombe; source RHEA
CL(10:0/12:0/23:1(11Z)/25:1(9Z)) => 2-MLCL(10:0/0:0/23:1(11Z)/25:1(9Z)); enzyme: Cardiolipin-specific deacylase 1, mitochondrial; found in 2 microbes, among them Saccharomyces cerevisiae, Schizosaccharomyces pombe; source RHEA
CL(10:0/12:0/23:1(11Z)/27:0) => 2-MLCL(10:0/0:0/23:1(11Z)/27:0); enzyme: Cardiolipin-specific deacylase 1, mitochondrial; found in 2 microbes, among them Saccharomyces cerevisiae, Schizosaccharomyces pombe; source RHEA
CL(10:0/12:0/23:1(11Z)/27:1(11Z)) => 2-MLCL(10:0/0:0/23:1(11Z)/27:1(11Z)); enzyme: Cardiolipin-specific deacylase 1, mitochondrial; found in 2 microbes, among them Saccharomyces cerevisiae, Schizosaccharomyces pombe; source RHEA
CL(10:0/12:0/23:1(11Z)/27:1(9Z)) => 2-MLCL(10:0/0:0/23:1(11Z)/27:1(9Z)); enzyme: Cardiolipin-specific deacylase 1, mitochondrial; found in 2 microbes, among them Saccharomyces cerevisiae, Schizosaccharomyces pombe; source RHEA
CL(10:0/12:0/23:1(9Z)/23:1(11Z)) => 2-MLCL(23:1(9Z)/23:1(11Z)/10:0/0:0); enzyme: Cardiolipin-specific deacylase 1, mitochondrial; found in 2 microbes, among them Saccharomyces cerevisiae, Schizosaccharomyces pombe; source RHEA
CL(10:0/12:0/23:1(9Z)/23:1(9Z)) => 2-MLCL(23:1(9Z)/23:1(9Z)/10:0/0:0); enzyme: Cardiolipin-specific deacylase 1, mitochondrial; found in 2 microbes, among them Saccharomyces cerevisiae, Schizosaccharomyces pombe; source RHEA
CL(10:0/12:0/23:1(9Z)/25:0) => 2-MLCL(10:0/0:0/23:1(9Z)/25:0); enzyme: Cardiolipin-specific deacylase 1, mitochondrial; found in 2 microbes, among them Saccharomyces cerevisiae, Schizosaccharomyces pombe; source RHEA
CL(10:0/12:0/23:1(9Z)/25:1(11Z)) => 2-MLCL(10:0/0:0/23:1(9Z)/25:1(11Z)); enzyme: Cardiolipin-specific deacylase 1, mitochondrial; found in 2 microbes, among them Saccharomyces cerevisiae, Schizosaccharomyces pombe; source RHEA
CL(10:0/12:0/23:1(9Z)/25:1(9Z)) => 2-MLCL(10:0/0:0/23:1(9Z)/25:1(9Z)); enzyme: Cardiolipin-specific deacylase 1, mitochondrial; found in 2 microbes, among them Saccharomyces cerevisiae, Schizosaccharomyces pombe; source RHEA
CL(10:0/12:0/23:1(9Z)/27:0) => 2-MLCL(10:0/0:0/23:1(9Z)/27:0); enzyme: Cardiolipin-specific deacylase 1, mitochondrial; found in 2 microbes, among them Saccharomyces cerevisiae, Schizosaccharomyces pombe; source RHEA
CL(10:0/12:0/23:1(9Z)/27:1(11Z)) => 2-MLCL(10:0/0:0/23:1(9Z)/27:1(11Z)); enzyme: Cardiolipin-specific deacylase 1, mitochondrial; found in 2 microbes, among them Saccharomyces cerevisiae, Schizosaccharomyces pombe; source RHEA
CL(10:0/12:0/23:1(9Z)/27:1(9Z)) => 2-MLCL(10:0/0:0/23:1(9Z)/27:1(9Z)); enzyme: Cardiolipin-specific deacylase 1, mitochondrial; found in 2 microbes, among them Saccharomyces cerevisiae, Schizosaccharomyces pombe; source RHEA
CL(10:0/12:0/24:0/24:0) => 2-MLCL(24:0/24:0/10:0/0:0); enzyme: Cardiolipin-specific deacylase 1, mitochondrial; found in 2 microbes, among them Saccharomyces cerevisiae, Schizosaccharomyces pombe; source RHEA
CL(10:0/12:0/24:0/26:0) => 2-MLCL(10:0/0:0/24:0/26:0); enzyme: Cardiolipin-specific deacylase 1, mitochondrial; found in 2 microbes, among them Saccharomyces cerevisiae, Schizosaccharomyces pombe; source RHEA
CL(10:0/12:0/24:0/26:1(11Z)) => 2-MLCL(10:0/0:0/24:0/26:1(11Z)); enzyme: Cardiolipin-specific deacylase 1, mitochondrial; found in 2 microbes, among them Saccharomyces cerevisiae, Schizosaccharomyces pombe; source RHEA
CL(10:0/12:0/24:1(11Z)/24:0) => 2-MLCL(10:0/0:0/24:1(11Z)/24:0); enzyme: Cardiolipin-specific deacylase 1, mitochondrial; found in 2 microbes, among them Saccharomyces cerevisiae, Schizosaccharomyces pombe; source RHEA
CL(10:0/12:0/24:1(11Z)/24:1(11Z)) => 2-MLCL(24:1(11Z)/24:1(11Z)/10:0/0:0); enzyme: Cardiolipin-specific deacylase 1, mitochondrial; found in 2 microbes, among them Saccharomyces cerevisiae, Schizosaccharomyces pombe; source RHEA
CL(10:0/12:0/24:1(11Z)/24:1(9Z)) => 2-MLCL(24:1(11Z)/24:1(9Z)/10:0/0:0); enzyme: Cardiolipin-specific deacylase 1, mitochondrial; found in 2 microbes, among them Saccharomyces cerevisiae, Schizosaccharomyces pombe; source RHEA
CL(10:0/12:0/24:1(11Z)/26:0) => 2-MLCL(10:0/0:0/24:1(11Z)/26:0); enzyme: Cardiolipin-specific deacylase 1, mitochondrial; found in 2 microbes, among them Saccharomyces cerevisiae, Schizosaccharomyces pombe; source RHEA
CL(10:0/12:0/24:1(11Z)/26:1(11Z)) => 2-MLCL(10:0/0:0/24:1(11Z)/26:1(11Z)); enzyme: Cardiolipin-specific deacylase 1, mitochondrial; found in 2 microbes, among them Saccharomyces cerevisiae, Schizosaccharomyces pombe; source RHEA
CL(10:0/12:0/24:1(9Z)/24:0) => 2-MLCL(10:0/0:0/24:1(9Z)/24:0); enzyme: Cardiolipin-specific deacylase 1, mitochondrial; found in 2 microbes, among them Saccharomyces cerevisiae, Schizosaccharomyces pombe; source RHEA
CL(10:0/12:0/24:1(9Z)/24:1(11Z)) => 2-MLCL(24:1(9Z)/24:1(11Z)/10:0/0:0); enzyme: Cardiolipin-specific deacylase 1, mitochondrial; found in 2 microbes, among them Saccharomyces cerevisiae, Schizosaccharomyces pombe; source RHEA
CL(10:0/12:0/24:1(9Z)/24:1(9Z)) => 2-MLCL(24:1(9Z)/24:1(9Z)/10:0/0:0); enzyme: Cardiolipin-specific deacylase 1, mitochondrial; found in 2 microbes, among them Saccharomyces cerevisiae, Schizosaccharomyces pombe; source RHEA
CL(10:0/12:0/24:1(9Z)/26:0) => 2-MLCL(10:0/0:0/24:1(9Z)/26:0); enzyme: Cardiolipin-specific deacylase 1, mitochondrial; found in 2 microbes, among them Saccharomyces cerevisiae, Schizosaccharomyces pombe; source RHEA
CL(10:0/12:0/24:1(9Z)/26:1(11Z)) => 2-MLCL(10:0/0:0/24:1(9Z)/26:1(11Z)); enzyme: Cardiolipin-specific deacylase 1, mitochondrial; found in 2 microbes, among them Saccharomyces cerevisiae, Schizosaccharomyces pombe; source RHEA
CL(10:0/12:0/25:0/25:0) => 2-MLCL(25:0/25:0/10:0/0:0); enzyme: Cardiolipin-specific deacylase 1, mitochondrial; found in 2 microbes, among them Saccharomyces cerevisiae, Schizosaccharomyces pombe; source RHEA
CL(10:0/12:0/25:0/25:1(11Z)) => 2-MLCL(10:0/0:0/25:0/25:1(11Z)); enzyme: Cardiolipin-specific deacylase 1, mitochondrial; found in 2 microbes, among them Saccharomyces cerevisiae, Schizosaccharomyces pombe; source RHEA
CL(10:0/12:0/25:0/25:1(9Z)) => 2-MLCL(10:0/0:0/25:0/25:1(9Z)); enzyme: Cardiolipin-specific deacylase 1, mitochondrial; found in 2 microbes, among them Saccharomyces cerevisiae, Schizosaccharomyces pombe; source RHEA
CL(10:0/12:0/25:1(11Z)/25:1(11Z)) => 2-MLCL(25:1(11Z)/25:1(11Z)/10:0/0:0); enzyme: Cardiolipin-specific deacylase 1, mitochondrial; found in 2 microbes, among them Saccharomyces cerevisiae, Schizosaccharomyces pombe; source RHEA
CL(10:0/12:0/25:1(11Z)/25:1(9Z)) => 2-MLCL(25:1(11Z)/25:1(9Z)/10:0/0:0); enzyme: Cardiolipin-specific deacylase 1, mitochondrial; found in 2 microbes, among them Saccharomyces cerevisiae, Schizosaccharomyces pombe; source RHEA
CL(10:0/12:0/25:1(9Z)/25:1(11Z)) => 2-MLCL(25:1(9Z)/25:1(11Z)/10:0/0:0); enzyme: Cardiolipin-specific deacylase 1, mitochondrial; found in 2 microbes, among them Saccharomyces cerevisiae, Schizosaccharomyces pombe; source RHEA
CL(10:0/14:0/14:0/24:0) => 2-MLCL(10:0/0:0/14:0/24:0); enzyme: Cardiolipin-specific deacylase 1, mitochondrial; found in 2 microbes, among them Saccharomyces cerevisiae, Schizosaccharomyces pombe; source RHEA
CL(10:0/14:0/14:0/24:1(11Z)) => 2-MLCL(10:0/0:0/14:0/24:1(11Z)); enzyme: Cardiolipin-specific deacylase 1, mitochondrial; found in 2 microbes, among them Saccharomyces cerevisiae, Schizosaccharomyces pombe; source RHEA
CL(10:0/14:0/14:0/24:1(9Z)) => 2-MLCL(10:0/0:0/14:0/24:1(9Z)); enzyme: Cardiolipin-specific deacylase 1, mitochondrial; found in 2 microbes, among them Saccharomyces cerevisiae, Schizosaccharomyces pombe; source RHEA
CL(10:0/14:0/14:0/26:0) => 2-MLCL(10:0/0:0/14:0/26:0); enzyme: Cardiolipin-specific deacylase 1, mitochondrial; found in 2 microbes, among them Saccharomyces cerevisiae, Schizosaccharomyces pombe; source RHEA
CL(10:0/14:0/14:0/26:1(11Z)) => 2-MLCL(10:0/0:0/14:0/26:1(11Z)); enzyme: Cardiolipin-specific deacylase 1, mitochondrial; found in 2 microbes, among them Saccharomyces cerevisiae, Schizosaccharomyces pombe; source RHEA
CL(10:0/14:0/14:0/28:0) => 2-MLCL(10:0/0:0/14:0/28:0); enzyme: Cardiolipin-specific deacylase 1, mitochondrial; found in 2 microbes, among them Saccharomyces cerevisiae, Schizosaccharomyces pombe; source RHEA
CL(10:0/14:0/14:0/28:1(11Z)) => 2-MLCL(10:0/0:0/14:0/28:1(11Z)); enzyme: Cardiolipin-specific deacylase 1, mitochondrial; found in 2 microbes, among them Saccharomyces cerevisiae, Schizosaccharomyces pombe; source RHEA
CL(10:0/14:0/14:0/30:0) => 2-MLCL(10:0/0:0/14:0/30:0); enzyme: Cardiolipin-specific deacylase 1, mitochondrial; found in 2 microbes, among them Saccharomyces cerevisiae, Schizosaccharomyces pombe; source RHEA
CL(10:0/14:0/14:1(11Z)/22:0) => 2-MLCL(10:0/0:0/14:1(11Z)/22:0); enzyme: Cardiolipin-specific deacylase 1, mitochondrial; found in 2 microbes, among them Saccharomyces cerevisiae, Schizosaccharomyces pombe; source RHEA
CL(10:0/14:0/14:1(11Z)/22:1(11Z)) => 2-MLCL(10:0/0:0/14:1(11Z)/22:1(11Z)); enzyme: Cardiolipin-specific deacylase 1, mitochondrial; found in 2 microbes, among them Saccharomyces cerevisiae, Schizosaccharomyces pombe; source RHEA
CL(10:0/14:0/14:1(11Z)/22:1(9Z)) => 2-MLCL(10:0/0:0/14:1(11Z)/22:1(9Z)); enzyme: Cardiolipin-specific deacylase 1, mitochondrial; found in 2 microbes, among them Saccharomyces cerevisiae, Schizosaccharomyces pombe; source RHEA
CL(10:0/14:0/14:1(11Z)/24:0) => 2-MLCL(10:0/0:0/14:1(11Z)/24:0); enzyme: Cardiolipin-specific deacylase 1, mitochondrial; found in 2 microbes, among them Saccharomyces cerevisiae, Schizosaccharomyces pombe; source RHEA
CL(10:0/14:0/14:1(11Z)/24:1(11Z)) => 2-MLCL(10:0/0:0/14:1(11Z)/24:1(11Z)); enzyme: Cardiolipin-specific deacylase 1, mitochondrial; found in 2 microbes, among them Saccharomyces cerevisiae, Schizosaccharomyces pombe; source RHEA
CL(10:0/14:0/14:1(11Z)/24:1(9Z)) => 2-MLCL(10:0/0:0/14:1(11Z)/24:1(9Z)); enzyme: Cardiolipin-specific deacylase 1, mitochondrial; found in 2 microbes, among them Saccharomyces cerevisiae, Schizosaccharomyces pombe; source RHEA
CL(10:0/14:0/14:1(11Z)/26:0) => 2-MLCL(10:0/0:0/14:1(11Z)/26:0); enzyme: Cardiolipin-specific deacylase 1, mitochondrial; found in 2 microbes, among them Saccharomyces cerevisiae, Schizosaccharomyces pombe; source RHEA
CL(10:0/14:0/14:1(11Z)/26:1(11Z)) => 2-MLCL(10:0/0:0/14:1(11Z)/26:1(11Z)); enzyme: Cardiolipin-specific deacylase 1, mitochondrial; found in 2 microbes, among them Saccharomyces cerevisiae, Schizosaccharomyces pombe; source RHEA
CL(10:0/14:0/14:1(11Z)/28:0) => 2-MLCL(10:0/0:0/14:1(11Z)/28:0); enzyme: Cardiolipin-specific deacylase 1, mitochondrial; found in 2 microbes, among them Saccharomyces cerevisiae, Schizosaccharomyces pombe; source RHEA
CL(10:0/14:0/14:1(11Z)/28:1(11Z)) => 2-MLCL(10:0/0:0/14:1(11Z)/28:1(11Z)); enzyme: Cardiolipin-specific deacylase 1, mitochondrial; found in 2 microbes, among them Saccharomyces cerevisiae, Schizosaccharomyces pombe; source RHEA
CL(10:0/14:0/14:1(11Z)/30:0) => 2-MLCL(10:0/0:0/14:1(11Z)/30:0); enzyme: Cardiolipin-specific deacylase 1, mitochondrial; found in 2 microbes, among them Saccharomyces cerevisiae, Schizosaccharomyces pombe; source RHEA
CL(10:0/14:0/14:1(9Z)/22:0) => 2-MLCL(10:0/0:0/14:1(9Z)/22:0); enzyme: Cardiolipin-specific deacylase 1, mitochondrial; found in 2 microbes, among them Saccharomyces cerevisiae, Schizosaccharomyces pombe; source RHEA
CL(10:0/14:0/14:1(9Z)/22:1(11Z)) => 2-MLCL(10:0/0:0/14:1(9Z)/22:1(11Z)); enzyme: Cardiolipin-specific deacylase 1, mitochondrial; found in 2 microbes, among them Saccharomyces cerevisiae, Schizosaccharomyces pombe; source RHEA
CL(10:0/14:0/14:1(9Z)/22:1(9Z)) => 2-MLCL(10:0/0:0/14:1(9Z)/22:1(9Z)); enzyme: Cardiolipin-specific deacylase 1, mitochondrial; found in 2 microbes, among them Saccharomyces cerevisiae, Schizosaccharomyces pombe; source RHEA
CL(10:0/14:0/14:1(9Z)/24:0) => 2-MLCL(10:0/0:0/14:1(9Z)/24:0); enzyme: Cardiolipin-specific deacylase 1, mitochondrial; found in 2 microbes, among them Saccharomyces cerevisiae, Schizosaccharomyces pombe; source RHEA
CL(10:0/14:0/14:1(9Z)/24:1(11Z)) => 2-MLCL(10:0/0:0/14:1(9Z)/24:1(11Z)); enzyme: Cardiolipin-specific deacylase 1, mitochondrial; found in 2 microbes, among them Saccharomyces cerevisiae, Schizosaccharomyces pombe; source RHEA
CL(10:0/14:0/14:1(9Z)/24:1(9Z)) => 2-MLCL(10:0/0:0/14:1(9Z)/24:1(9Z)); enzyme: Cardiolipin-specific deacylase 1, mitochondrial; found in 2 microbes, among them Saccharomyces cerevisiae, Schizosaccharomyces pombe; source RHEA
CL(10:0/14:0/15:1(9Z)/25:0) => 2-MLCL(10:0/0:0/15:1(9Z)/25:0); enzyme: Cardiolipin-specific deacylase 1, mitochondrial; found in 2 microbes, among them Saccharomyces cerevisiae, Schizosaccharomyces pombe; source RHEA
CL(10:0/14:0/15:1(9Z)/25:1(11Z)) => 2-MLCL(10:0/0:0/15:1(9Z)/25:1(11Z)); enzyme: Cardiolipin-specific deacylase 1, mitochondrial; found in 2 microbes, among them Saccharomyces cerevisiae, Schizosaccharomyces pombe; source RHEA
CL(10:0/14:0/15:1(9Z)/25:1(9Z)) => 2-MLCL(10:0/0:0/15:1(9Z)/25:1(9Z)); enzyme: Cardiolipin-specific deacylase 1, mitochondrial; found in 2 microbes, among them Saccharomyces cerevisiae, Schizosaccharomyces pombe; source RHEA
CL(10:0/14:0/15:1(9Z)/27:0) => 2-MLCL(10:0/0:0/15:1(9Z)/27:0); enzyme: Cardiolipin-specific deacylase 1, mitochondrial; found in 2 microbes, among them Saccharomyces cerevisiae, Schizosaccharomyces pombe; source RHEA

Reaction type: Deacylation